OR7A17 (olfactory receptor, family 7, subfamily A, member 17)
Signalling relations curated in SPIKE. Organism: Homo sapiens.

Member of: Olfactory receptors-F7 (family)